# CEACAM19
Organism: Homo sapiens
Identifier: Q7Z692
Protein name: Cell adhesion molecule CEACAM19

Regulation collected from pathway and interaction resources:
- FSTL5 (Follistatin-related protein 5) acts on CEACAM19 [Cellinker, Wojtowicz2020; PMID 32822567]

Intercellular roles and location: adhesion, cell surface, intracellular, plasma membrane, plasma membrane transmembrane, receptor, transmembrane, transmembrane predicted